MNXR186238: reaction in the MetaNetX namespace

Reaction: decanoyl-CoA + N-(3-aminopropyl)hydroxylamine = CoA + N3-decanoyl-N3-hydroxy-1,3-diaminopropane
Mass and charge balanced.
Compounds:
- decanoyl-CoA (MNXM1092836; chebi:61430), C31H50N7O17P3S, charge -4, SMILES CCCCCCCCCC(=O)SCCNC(=O)CCNC(=O)[C@H](O)C(C)(C)COP(=O)([O-])OP(=O)([O-])OC[C@H]1O[C@@H](N2C=NC3=C2N=CN=C3N)[C@H](O)[C@@H]1OP(=O)([O-])[O-]
- N-(3-aminopropyl)hydroxylamine (MNXM12418; metacycM:CPD-1022), C3H11N2O, charge 1, SMILES [NH3+]CCCNO
- CoA (MNXM727276; chebi:57287), C21H32N7O16P3S, charge -4, SMILES CC(C)(COP(=O)([O-])OP(=O)([O-])OC[C@H]1O[C@@H](N2C=NC3=C2N=CN=C3N)[C@H](O)[C@@H]1OP(=O)([O-])[O-])[C@@H](O)C(=O)NCCC(=O)NCCS
- N3-decanoyl-N3-hydroxy-1,3-diaminopropane (MNXM818905; metacycM:CPD-21013), C13H29N2O2, charge 1, SMILES CCCCCCCCCC(=O)N(O)CCC[NH3+]
EC numbers: 2.3.1

The same reaction in each source database:
- MetaCyc RXN-19514: decanoyl-CoA + N-(3-aminopropyl)hydroxylamine => N3-decanoyl-N3-hydroxy-1,3-diaminopropane + coenzyme A
- ModelSEED rxn45326: Decanoyl-CoA + N4-hydroxy-1-aminopropane = CoA + N3-decanoyl-N3-hydroxy-1,3-diaminopropane
